Organism: Corynebacterium aurimucosum (strain ATCC 700975 / DSM 44827 / CIP 107346 / CN-1) (Corynebacterium nigricans)

Member: D-alanine--D-alanine ligase, gene ddl (cauri_1160), UniProt C3PFZ9, EC 6.3.2.4
  2 D-alanine + ATP = D-alanyl-D-alanine + ADP + phosphate + H(+) [RHEA:11224]
  Cofactors: Mg(2+), Mn(2+)
  Location: Cytoplasm
  Function: Cell wall formation.
  Evidence for the pathway: by sequence model
Member: Phospho-N-acetylmuramoyl-pentapeptide-transferase, gene mraY (cauri_1670), UniProt C3PHF9, EC 2.7.8.13
  UDP-N-acetyl-alpha-D-muramoyl-L-alanyl-gamma-D-glutamyl-meso-2,6-diaminopimeloyl-D-alanyl-D-alanine + di-trans,octa-cis-undecaprenyl phosphate = di-trans,octa-cis-undecaprenyl diphospho-N-acetyl-alpha-D-muramoyl-L-alanyl-D-glutamyl-meso-2,6-diaminopimeloyl-D-alanyl-D-alanine + UMP [RHEA:28386]
  Cofactors: Mg(2+)
  Location: Cell membrane; Multi-pass membrane protein
  Evidence for the pathway: by sequence model
Member: UDP-N-acetylmuramate--L-alanine ligase, gene murC (cauri_1666), UniProt C3PHF5, EC 6.3.2.8
  UDP-N-acetyl-alpha-D-muramate + L-alanine + ATP = UDP-N-acetyl-alpha-D-muramoyl-L-alanine + ADP + phosphate + H(+) [RHEA:23372]
  Location: Cytoplasm
  Function: Cell wall formation.
  Evidence for the pathway: by sequence model

Pathway: peptidoglycan biosynthesis (cell wall biogenesis) in Corynebacterium aurimucosum (strain ATCC 700975 / DSM 44827 / CIP 107346 / CN-1) (Corynebacterium nigricans).
